Relations of Homo sapiens FLCN in Comparative Toxicogenomics Database, through Pathway Commons
Pathway Commons computed the links between genes from records about chemicals. Many just mean that two genes share a chemical or a treatment in the cited papers.

FLCN has its expression controlled by NOG [PMID 27188386]; PIK3CA [PMID 20453058]; PPARA [PMID 19710929].
FLCN is affected by 14-Deoxy-11,12-didehydroandrographolide [PMID 22101062]; Aflatoxin B2 alpha [PMID 30157460]; Arsenic [PMID 32525701]; Copper [PMID 24690739]; Enterolactone [PMID 19167446]; FR900359 [PMID 37730182]; Manganese [PMID 17175027]; N(alpha)-methyl-L-tryptophan [PMID 31054353]; Zinc deficiency [PMID 18593933]; acrylamide [PMID 32763439]; aflatoxin B1 [PMID 30157460]; aldehyde [PMID 25014914]; amiodarone [PMID 19774075]; aristolochic acid A [PMID 33212167]; benzo[e]pyrene [PMID 30157460]; bisphenol A [PMID 25047013, 25181051, 29275510, 33221593, 33243503]; boron nitride [PMID 30644070]; bortezomib [PMID 20977926]; butanal [PMID 26079696]; caffeine [PMID 35688186]; capsaicin [PMID 36044967]; carbamazepine [PMID 25979313]; copper(II) sulfate [PMID 19549813]; coumarin [PMID 35688186]; coumestrol [PMID 19167446].
FLCN is affected by crocidolite asbestos [PMID 18687144]; crotonaldehyde [PMID 20471460]; cyclosporin A [PMID 25562108]; dioxygen [PMID 17175027]; disulfiram [PMID 24690739]; dorsomorphin [PMID 27188386]; doxorubicin [PMID 29803840]; ethyl methanesulfonate [PMID 23649840]; fluoxetine [PMID 37386098]; folic acid [PMID 21867686]; formaldehyde [PMID 20655997, 23649840]; hydrogen peroxide [PMID 20044591]; manganese(II) chloride [PMID 17175027]; menadione [PMID 20044591]; methapyrilene [PMID 30157460]; methyl methanesulfonate [PMID 23649840]; methylmercury chloride [PMID 28001369]; paracetamol [PMID 22230336, 33387578]; pentanal [PMID 26079696]; phenobarbital [PMID 19159669, 23091169]; phenylmercury acetate [PMID 27188386]; pinostrobin [PMID 37777166]; pirinixic acid [PMID 19710929]; propanal [PMID 26079696]; quercetin [PMID 21632981].
FLCN is affected by silicon dioxide [PMID 25895662]; sunitinib [PMID 31533062]; thimerosal [PMID 27188386]; valproic acid [PMID 29154799].